ZRT1 (SGD:S000003224)
GO-CAM causal activity model. Organism: Saccharomyces cerevisiae S288C.

Annotated activities:
- ZRT1 has high-affinity zinc transmembrane transporter activity [PMID 8637895]
- ZRT1 acts in zinc ion import across plasma membrane [PMID 8637895]
- ZRT1 has zinc ion binding [PMID 30358795]
Other statements:
- ZRT1 (located in cell periphery) [PMID 26928762]
- ZRT1 (located in endoplasmic reticulum) [PMID 26928762]
- ZRT1 (located in plasma membrane) [PMID 8637895]